Organism: Homo sapiens
Source: Zhong2015, type

Members (19):
DSC1, DSC2, DSC3, DSG1, DSG2, DSG3, DSG4, FERMT2, LIMS2, LPP, LPXN, NEDD9, PEAK1, PKP1, PKP2, PKP3, PKP4, TSC1, ZYX

Category: focal adhesion